# ARIH1
Organism: Homo sapiens
Identifier: Q9Y4X5
Protein name: E3 ubiquitin-protein ligase ARIH1

Regulation collected from pathway and interaction resources:
CUL1 (Cullin-1) activates ARIH1 [HINT, IntAct, SIGNOR; PMID 24076655, 33536622, 33961781]
CUL3 (Cullin-3) activates ARIH1 [HINT, SIGNOR; PMID 24076655, 33961781]
BIRC6+RPS27A complex activates ARIH1 [SIGNOR; PMID 34199813]
BIRC6+UBA52 complex activates ARIH1 [SIGNOR; PMID 34199813]
BIRC6+UBB complex activates ARIH1 [SIGNOR; PMID 34199813]
BIRC6+UBC complex activates ARIH1 [SIGNOR; PMID 34199813]
CUL2 (Cullin-2) activates ARIH1 [SIGNOR; PMID 24076655]
CUL4A (Cullin-4A) activates ARIH1 [SIGNOR; PMID 24076655]
RPS27A+UBE2A complex activates ARIH1 [SIGNOR; PMID 34199813]
RPS27A+UBE2B complex activates ARIH1 [SIGNOR; PMID 34199813]
RPS27A+UBE2C complex activates ARIH1 [SIGNOR; PMID 34199813]
RPS27A+UBE2D1 complex activates ARIH1 [SIGNOR; PMID 34199813]
RPS27A+UBE2D2 complex activates ARIH1 [SIGNOR; PMID 34199813]
RPS27A+UBE2D3 complex activates ARIH1 [SIGNOR; PMID 34199813]
RPS27A+UBE2D4 complex activates ARIH1 [SIGNOR; PMID 34199813]
RPS27A+UBE2E1 complex activates ARIH1 [SIGNOR; PMID 34199813]
RPS27A+UBE2E2 complex activates ARIH1 [SIGNOR; PMID 34199813]
RPS27A+UBE2E3 complex activates ARIH1 [SIGNOR; PMID 34199813]
RPS27A+UBE2G1 complex activates ARIH1 [SIGNOR; PMID 34199813]
RPS27A+UBE2G2 complex activates ARIH1 [SIGNOR; PMID 34199813]
RPS27A+UBE2H complex activates ARIH1 [SIGNOR; PMID 34199813]
RPS27A+UBE2I complex activates ARIH1 [SIGNOR; PMID 34199813]
RPS27A+UBE2J1 complex activates ARIH1 [SIGNOR; PMID 34199813]
RPS27A+UBE2J2 complex activates ARIH1 [SIGNOR; PMID 34199813]
RPS27A+UBE2K complex activates ARIH1 [SIGNOR; PMID 34199813]
RPS27A+UBE2L3 complex activates ARIH1 [SIGNOR; PMID 34199813]
RPS27A+UBE2L5 complex activates ARIH1 [SIGNOR; PMID 34199813]
RPS27A+UBE2L6 complex activates ARIH1 [SIGNOR; PMID 34199813]
RPS27A+UBE2M complex activates ARIH1 [SIGNOR; PMID 34199813]
RPS27A+UBE2N complex activates ARIH1 [SIGNOR; PMID 34199813]
RPS27A+UBE2NL complex activates ARIH1 [SIGNOR; PMID 34199813]
RPS27A+UBE2Q1 complex activates ARIH1 [SIGNOR; PMID 34199813]
RPS27A+UBE2Q2 complex activates ARIH1 [SIGNOR; PMID 34199813]
RPS27A+UBE2R2 complex activates ARIH1 [SIGNOR; PMID 34199813]
RPS27A+UBE2S complex activates ARIH1 [SIGNOR; PMID 34199813]
RPS27A+UBE2T complex activates ARIH1 [SIGNOR; PMID 34199813]
RPS27A+UBE2U complex activates ARIH1 [SIGNOR; PMID 34199813]
RPS27A+UBE2V1 complex activates ARIH1 [SIGNOR; PMID 34199813]
RPS27A+UBE2V2 complex activates ARIH1 [SIGNOR; PMID 34199813]
RPS27A+UBE2W complex activates ARIH1 [SIGNOR; PMID 34199813]
RPS27A+UBE2Z complex activates ARIH1 [SIGNOR; PMID 34199813]
UBA52+UBE2A complex activates ARIH1 [SIGNOR; PMID 34199813]
UBA52+UBE2B complex activates ARIH1 [SIGNOR; PMID 34199813]
UBA52+UBE2C complex activates ARIH1 [SIGNOR; PMID 34199813]
UBA52+UBE2D1 complex activates ARIH1 [SIGNOR; PMID 34199813]
UBA52+UBE2D2 complex activates ARIH1 [SIGNOR; PMID 34199813]
UBA52+UBE2D3 complex activates ARIH1 [SIGNOR; PMID 34199813]
UBA52+UBE2D4 complex activates ARIH1 [SIGNOR; PMID 34199813]
UBA52+UBE2E1 complex activates ARIH1 [SIGNOR; PMID 34199813]
UBA52+UBE2E2 complex activates ARIH1 [SIGNOR; PMID 34199813]
UBA52+UBE2E3 complex activates ARIH1 [SIGNOR; PMID 34199813]
UBA52+UBE2G1 complex activates ARIH1 [SIGNOR; PMID 34199813]
UBA52+UBE2G2 complex activates ARIH1 [SIGNOR; PMID 34199813]
UBA52+UBE2H complex activates ARIH1 [SIGNOR; PMID 34199813]
UBA52+UBE2I complex activates ARIH1 [SIGNOR; PMID 34199813]
UBA52+UBE2J1 complex activates ARIH1 [SIGNOR; PMID 34199813]
UBA52+UBE2J2 complex activates ARIH1 [SIGNOR; PMID 34199813]
UBA52+UBE2K complex activates ARIH1 [SIGNOR; PMID 34199813]
UBA52+UBE2L3 complex activates ARIH1 [SIGNOR; PMID 34199813]
UBA52+UBE2L5 complex activates ARIH1 [SIGNOR; PMID 34199813]
UBA52+UBE2L6 complex activates ARIH1 [SIGNOR; PMID 34199813]
UBA52+UBE2M complex activates ARIH1 [SIGNOR; PMID 34199813]
UBA52+UBE2N complex activates ARIH1 [SIGNOR; PMID 34199813]
UBA52+UBE2NL complex activates ARIH1 [SIGNOR; PMID 34199813]
UBA52+UBE2Q1 complex activates ARIH1 [SIGNOR; PMID 34199813]
UBA52+UBE2Q2 complex activates ARIH1 [SIGNOR; PMID 34199813]
UBA52+UBE2R2 complex activates ARIH1 [SIGNOR; PMID 34199813]
UBA52+UBE2S complex activates ARIH1 [SIGNOR; PMID 34199813]
UBA52+UBE2T complex activates ARIH1 [SIGNOR; PMID 34199813]
UBA52+UBE2U complex activates ARIH1 [SIGNOR; PMID 34199813]
UBA52+UBE2V1 complex activates ARIH1 [SIGNOR; PMID 34199813]
UBA52+UBE2V2 complex activates ARIH1 [SIGNOR; PMID 34199813]
UBA52+UBE2W complex activates ARIH1 [SIGNOR; PMID 34199813]
UBA52+UBE2Z complex activates ARIH1 [SIGNOR; PMID 34199813]
UBB+UBE2A complex activates ARIH1 [SIGNOR; PMID 34199813]
UBB+UBE2B complex activates ARIH1 [SIGNOR; PMID 34199813]
UBB+UBE2C complex activates ARIH1 [SIGNOR; PMID 34199813]
UBB+UBE2D1 complex activates ARIH1 [SIGNOR; PMID 34199813]
UBB+UBE2D2 complex activates ARIH1 [SIGNOR; PMID 34199813]
UBB+UBE2D3 complex activates ARIH1 [SIGNOR; PMID 34199813]
UBB+UBE2D4 complex activates ARIH1 [SIGNOR; PMID 34199813]
UBB+UBE2E1 complex activates ARIH1 [SIGNOR; PMID 34199813]
UBB+UBE2E2 complex activates ARIH1 [SIGNOR; PMID 34199813]
UBB+UBE2E3 complex activates ARIH1 [SIGNOR; PMID 34199813]
UBB+UBE2G1 complex activates ARIH1 [SIGNOR; PMID 34199813]
UBB+UBE2G2 complex activates ARIH1 [SIGNOR; PMID 34199813]
UBB+UBE2H complex activates ARIH1 [SIGNOR; PMID 34199813]
UBB+UBE2I complex activates ARIH1 [SIGNOR; PMID 34199813]
UBB+UBE2J1 complex activates ARIH1 [SIGNOR; PMID 34199813]
UBB+UBE2J2 complex activates ARIH1 [SIGNOR; PMID 34199813]
UBB+UBE2K complex activates ARIH1 [SIGNOR; PMID 34199813]
UBB+UBE2L3 complex activates ARIH1 [SIGNOR; PMID 34199813]
UBB+UBE2L5 complex activates ARIH1 [SIGNOR; PMID 34199813]
UBB+UBE2L6 complex activates ARIH1 [SIGNOR; PMID 34199813]
UBB+UBE2M complex activates ARIH1 [SIGNOR; PMID 34199813]
UBB+UBE2N complex activates ARIH1 [SIGNOR; PMID 34199813]
UBB+UBE2NL complex activates ARIH1 [SIGNOR; PMID 34199813]
UBB+UBE2Q1 complex activates ARIH1 [SIGNOR; PMID 34199813]
UBB+UBE2Q2 complex activates ARIH1 [SIGNOR; PMID 34199813]
UBB+UBE2R2 complex activates ARIH1 [SIGNOR; PMID 34199813]
UBB+UBE2S complex activates ARIH1 [SIGNOR; PMID 34199813]
UBB+UBE2T complex activates ARIH1 [SIGNOR; PMID 34199813]
UBB+UBE2U complex activates ARIH1 [SIGNOR; PMID 34199813]
UBB+UBE2V1 complex activates ARIH1 [SIGNOR; PMID 34199813]
UBB+UBE2V2 complex activates ARIH1 [SIGNOR; PMID 34199813]
UBB+UBE2W complex activates ARIH1 [SIGNOR; PMID 34199813]
UBB+UBE2Z complex activates ARIH1 [SIGNOR; PMID 34199813]
UBC+UBE2A complex activates ARIH1 [SIGNOR; PMID 34199813]
UBC+UBE2B complex activates ARIH1 [SIGNOR; PMID 34199813]
UBC+UBE2C complex activates ARIH1 [SIGNOR; PMID 34199813]
UBC+UBE2D1 complex activates ARIH1 [SIGNOR; PMID 34199813]
UBC+UBE2D2 complex activates ARIH1 [SIGNOR; PMID 34199813]
UBC+UBE2D3 complex activates ARIH1 [SIGNOR; PMID 34199813]
UBC+UBE2D4 complex activates ARIH1 [SIGNOR; PMID 34199813]
UBC+UBE2E1 complex activates ARIH1 [SIGNOR; PMID 34199813]
UBC+UBE2E2 complex activates ARIH1 [SIGNOR; PMID 34199813]
UBC+UBE2E3 complex activates ARIH1 [SIGNOR; PMID 34199813]
UBC+UBE2G1 complex activates ARIH1 [SIGNOR; PMID 34199813]
UBC+UBE2G2 complex activates ARIH1 [SIGNOR; PMID 34199813]
UBC+UBE2H complex activates ARIH1 [SIGNOR; PMID 34199813]
UBC+UBE2I complex activates ARIH1 [SIGNOR; PMID 34199813]
UBC+UBE2J1 complex activates ARIH1 [SIGNOR; PMID 34199813]
UBC+UBE2J2 complex activates ARIH1 [SIGNOR; PMID 34199813]
UBC+UBE2K complex activates ARIH1 [SIGNOR; PMID 34199813]
UBC+UBE2L3 complex activates ARIH1 [SIGNOR; PMID 34199813]
UBC+UBE2L5 complex activates ARIH1 [SIGNOR; PMID 34199813]
UBC+UBE2L6 complex activates ARIH1 [SIGNOR; PMID 34199813]
UBC+UBE2M complex activates ARIH1 [SIGNOR; PMID 34199813]
UBC+UBE2N complex activates ARIH1 [SIGNOR; PMID 34199813]
UBC+UBE2NL complex activates ARIH1 [SIGNOR; PMID 34199813]
UBC+UBE2Q1 complex activates ARIH1 [SIGNOR; PMID 34199813]
UBC+UBE2Q2 complex activates ARIH1 [SIGNOR; PMID 34199813]
UBC+UBE2R2 complex activates ARIH1 [SIGNOR; PMID 34199813]
UBC+UBE2S complex activates ARIH1 [SIGNOR; PMID 34199813]
UBC+UBE2T complex activates ARIH1 [SIGNOR; PMID 34199813]
UBC+UBE2U complex activates ARIH1 [SIGNOR; PMID 34199813]
UBC+UBE2V1 complex activates ARIH1 [SIGNOR; PMID 34199813]
UBC+UBE2V2 complex activates ARIH1 [SIGNOR; PMID 34199813]
UBC+UBE2W complex activates ARIH1 [SIGNOR; PMID 34199813]
UBC+UBE2Z complex activates ARIH1 [SIGNOR; PMID 34199813]
AR (Androgen receptor) regulates transcription of ARIH1 [HTRIdb; PMID 20610535]
Binding partners, no direction known: UBC [DIP, HINT; PMID 21532592, 27312108, 28552575, 33536622]; UBE2L3 [BioGRID, DIP, HINT, HPRD, IntAct, Lit-BM-17; PMID 11278816, 21532592, 23707686, 10521492, 14623119, 24076655, 27312108, 27565346, 28552575, 28790309, 29311602, 29643511, 30587576, 33536622, 33607208, 33961781, 35716664]

Intercellular roles and location: intracellular